urea cycle (BRENDA pathway; reactions matched in BKMS-react)

- argininosuccinate synthase (EC 6.3.4.5) [Homo sapiens ASS1; Mus musculus Ass1; Saccharomyces cerevisiae S288C ARG1; Escherichia coli K-12 argG; Arabidopsis thaliana At4g24830; Bacillus subtilis subsp. subtilis str. 168 argG]: ATP + L-citrulline + L-aspartate = AMP + diphosphate + 2-(Nomega-L-arginino)succinate
   note: natural substrates
   ids: KEGG R01954; MetaCyc ARGSUCCINSYN-RXN; SABIO-RK 572; BRENDA BR142,BS408483
- carbamate kinase (EC 2.7.2.2) [Escherichia coli K-12 allK]: ATP + NH3 + hydrogencarbonate = ADP + carbamoyl phosphate + H2O
   note: two-step reaction (see R01395+R12185); natural substrates
   ids: KEGG R00150; MetaCyc CARBAMATE-KINASE-RXN; BRENDA BR47825
- urea carboxylase (EC 6.3.4.6) [Saccharomyces cerevisiae S288C DUR1,2]: ATP + urea + HCO3- + H+ = ADP + phosphate + urea-1-carboxylate
   note: natural substrates
   ids: KEGG R00774; SABIO-RK 1126; BRENDA BR143
- argininosuccinate lyase (EC 4.3.2.1) [Homo sapiens ASL; Mus musculus Asl; Saccharomyces cerevisiae S288C ARG4; Escherichia coli K-12 argH; Arabidopsis thaliana At5g10920; Bacillus subtilis subsp. subtilis str. 168 argH]; adenylosuccinate lyase (EC 4.3.2.2) [Homo sapiens ADSL; Mus musculus Adsl; Saccharomyces cerevisiae S288C ADE13; Escherichia coli K-12 purB; Bacillus subtilis subsp. subtilis str. 168 purB]: 2-(Nomega-L-arginino)succinate = fumarate + L-arginine
   note: natural substrates
   ids: KEGG R01086; MetaCyc ARGSUCCINLYA-RXN; SABIO-RK 573; BRENDA BR3431
- ornithine carbamoyltransferase (EC 2.1.3.3) [Homo sapiens OTC; Mus musculus Otc; Saccharomyces cerevisiae S288C ARG3; Escherichia coli K-12 argI, argF; Arabidopsis thaliana OTC; Bacillus subtilis subsp. subtilis str. 168 argF]; putrescine carbamoyltransferase (EC 2.1.3.6); agmatine deiminase (EC 3.5.3.12) [Arabidopsis thaliana AIH]: carbamoyl phosphate + L-ornithine = phosphate + L-citrulline
   note: natural substrates
   ids: KEGG R01398; MetaCyc ORNCARBAMTRANSFER-RXN; SABIO-RK 98; BRENDA BR43950,BS140887
- allophanate hydrolase (EC 3.5.1.54) [Saccharomyces cerevisiae S288C DUR1,2]: urea-1-carboxylate + H2O = 2 CO2 + 2 NH3
   note: The yeast enzyme (but not that from green algae) also catalyses the   reaction of EC 6.3.4.6 urea carboxylase, thus bringing about the   hydrolysis of urea to CO2 and NH3 in the presence of ATP and   bicarbonate.   R00774 (6.3.4.6); natural substrates
   ids: KEGG R00005; MetaCyc ALLOPHANATE-HYDROLASE-RXN; BRENDA BR22698
- arginase (EC 3.5.3.1) [Homo sapiens ARG1, ARG2, AGMAT; Mus musculus Arg1, Arg2, Agmat; Saccharomyces cerevisiae S288C CAR1; Arabidopsis thaliana ARGAH1, ARGAH2; Bacillus subtilis subsp. subtilis str. 168 rocF]; guanidinobutyrase (EC 3.5.3.7) [Homo sapiens AGMAT; Mus musculus Agmat]: L-arginine + H2O = L-ornithine + urea
   note: natural substrates
   ids: KEGG R00551; MetaCyc ARGINASE-RXN; SABIO-RK 574; BRENDA BR19260
- citrullinase (EC 3.5.1.20); beta-ureidopropionase (EC 3.5.1.6) [Homo sapiens UPB1; Mus musculus Upb1; Arabidopsis thaliana PYD3]: L-citrulline + H2O = L-ornithine + CO2 + NH3
   note: natural substrates
   ids: KEGG R00665; MetaCyc CITRULLINASE-RXN; BRENDA BR19238,BS116217
- urease (EC 3.5.1.5) [Arabidopsis thaliana URE; Bacillus subtilis subsp. subtilis str. 168 ureC, ureB, ureA]: urea + H2O = CO2 + 2 NH3
   note: natural substrates
   ids: KEGG R00131; MetaCyc UREASE-RXN; SABIO-RK 289; BRENDA BR22694
Gene names in square brackets are Swiss-Prot proteins with that EC number.